MNXR155523: Diacylglycerol acylhydrolase (14:0/22:6(4Z,7Z,10Z,13Z,16Z,19Z))

Reaction: 1,2-Diacyl-sn-glycerol(14:0/22:6(4Z,7Z,10Z,13Z,16Z,19Z)) (MNXM1091509) + H2O (WATER) = 1-acylglycerol (14:0) (MNXM1093332) + (4Z,7Z,10Z,13Z,16Z,19Z)-docosahexaenoate (MNXM7161)
Not balanced or not checked.
Compounds:
- 1,2-Diacyl-sn-glycerol(14:0/22:6(4Z,7Z,10Z,13Z,16Z,19Z)) (MNXM1091509; biggM:12dgr140226n3)
- H2O (WATER; mnx:WATER), H2O, charge 0, SMILES [H]O[H]
- 1-acylglycerol (14:0) (MNXM1093332; biggM:mag140)
- (4Z,7Z,10Z,13Z,16Z,19Z)-docosahexaenoate (MNXM7161; chebi:77016), C22H31O2, charge -1, SMILES CC/C=C\C/C=C\C/C=C\C/C=C\C/C=C\C/C=C\CCC(=O)[O-]

The same reaction in each source database:
- BiGG DAGAH_MYRS_DHA_c (Diacylglycerol acylhydrolase (14:0/22:6(4Z,7Z,10Z,13Z,16Z,19Z))): H+ + Cervonic acid, C22:6 n-3 + 1-acylglycerol (14:0) = H2O H2O + 1,2-Diacyl-sn-glycerol(14:0/22:6(4Z,7Z,10Z,13Z,16Z,19Z))
